Kinetic measurements of one enzymatic reaction
Enterococcus faecalis: Acyltransferases (EC 2.3.1), aacA-aphD (P0A0C2). Source: Prodigious substrate specificity of AAC(6')-APH(2''), an aminoglycoside antibiotic resistance determinant in enterococci and staphylococci (PMID 10021417).
  - forward direction; rate law Substrate inhibition; recombinant; pH 7; concentration(Acetyl-CoA) 0.0001 M, concentration(unknown compound) 0.0008 mg/ml, kcat 0.68 ± 0.1 s^-1, Ki(Tobramycin) 5e-05 ± 2.01e-05 M, Km(Tobramycin) 2.3e-06 ± 9e-07 M, kcat/Km(Tobramycin) 3e+05 M^-1 s^-1

Reaction: Acetyl-CoA + Tobramycin <-> Coenzyme A + N6'-Acetyltobramycin (SABIO-RK)
MetaNetX Reaction: MNXR130323